SynGO synapse annotation of Gphn
GO-CAM causal activity model. Organism: Mus musculus.
Rationale: Gephyrin at GABAergic postsynaptic density of mitral intrinsic profile receiving receiving to symmetric GABAergic inputs. Preembedding electron microscopic immunohistochemistry on the olfactory bulb of GFP-GAD67 expressing mice.. Experimental description: The generation of GAD67-eGFP ( neo) mice, which ex- press eGFP selectively in GABAergic neurons under the control of the endogenous GAD67 gene promoter, has been described previously (Tamamaki et al., 2003). P. 15040
Gene products: Gphn

Annotated activities:
1. activity of Gphn [electron microscopy, immunodetection assay: PMID 19955355]
   occurs in: postsynaptic specialization, intracellular component (part of GABA-ergic synapse (part of olfactory bulb)) [PMID 19955355]